Phosphatidylethanolamine biosynthesis in Oryza sativa subsp. japonica (Rice)

Class: Phospholipid metabolism

Sub-pathway: phosphatidylethanolamine from CDP-diacylglycerol
Step 1 of 2: CDP-diacylglycerol--serine O-phosphatidyltransferase 1, gene PSS1 (Os01g0118300), UniProt Q0JR55, EC 2.7.8.8
  a CDP-1,2-diacyl-sn-glycerol + L-serine = a 1,2-diacyl-sn-glycero-3-phospho-L-serine + CMP + H(+) [RHEA:16913]
  Location: Endoplasmic reticulum membrane; Multi-pass membrane protein
Step 1 of 2: CDP-diacylglycerol--serine O-phosphatidyltransferase 2, gene PSS2 (Os05g0554400), UniProt Q6I628, EC 2.7.8.8
  a CDP-1,2-diacyl-sn-glycerol + L-serine = a 1,2-diacyl-sn-glycero-3-phospho-L-serine + CMP + H(+) [RHEA:16913]
  Location: Endoplasmic reticulum membrane; Multi-pass membrane protein
Step 1 of 2: CDP-diacylglycerol--serine O-phosphatidyltransferase 3, gene PSS3 (Os01g0683500/Os01g0683550), UniProt Q5N8Q3, EC 2.7.8.8
  a CDP-1,2-diacyl-sn-glycerol + L-serine = a 1,2-diacyl-sn-glycero-3-phospho-L-serine + CMP + H(+) [RHEA:16913]
  Location: Endoplasmic reticulum membrane; Multi-pass membrane protein
Step 2 of 2: Phosphatidylserine decarboxylase proenzyme 1, mitochondrial, gene PSD1 (Os03g0101900), UniProt Q10T43, EC 4.1.1.65
  a 1,2-diacyl-sn-glycero-3-phospho-L-serine + H(+) = a 1,2-diacyl-sn-glycero-3-phosphoethanolamine + CO2 [RHEA:20828]
  Cofactors: pyruvate
  Location: [Phosphatidylserine decarboxylase 1 beta chain]: Mitochondrion inner membrane; Single-pass membrane protein; Intermembrane side. [Phosphatidylserine decarboxylase 1 alpha chain]: Mitochondrion inner membrane; Peripheral membrane protein; Intermembrane side
  Evidence for the pathway: by sequence model
Step 2 of 2: Phosphatidylserine decarboxylase proenzyme 2, gene PSD2 (Os01g0959800), UniProt Q5JN42, EC 4.1.1.65
  a 1,2-diacyl-sn-glycero-3-phospho-L-serine + H(+) = a 1,2-diacyl-sn-glycero-3-phosphoethanolamine + CO2 [RHEA:20828]
  Cofactors: pyruvate
  Location: Vacuole membrane; Peripheral membrane protein. Endoplasmic reticulum membrane; Peripheral membrane protein
  Evidence for the pathway: by sequence model
